SRSF3 (serine/arginine-rich splicing factor 3)
Signalling relations curated in SPIKE. Organism: Homo sapiens.

- Member of: Spliceosomal E Complex (complex); Ligated exon containing complex (complex); 3' end cleaved, ligated exon containing complex (complex); Spliceosomal active C complex with lariat containi (complex)
- Interacts with: YWHAQ (Y2H) [PMID 17145710, 17353931]; EXOSC6 (IP) [PMID 16713569]; CLK1 (IP) [PMID 16713569]; TLN1 (IP) [PMID 16713569]; YWHAG (Y2H) [PMID 17145710]; YWHAB (Y2H) [PMID 17145710]; PXN (IP) [PMID 16713569]; MED29 (Y2H) [PMID 17145710]; PCBP1 (IP) [PMID 16713569]; SF3A2 [PMID 17332742]; HNRNPK (IP) [PMID 16713569]; RBMY2FP (Y2H) [PMID 10823932]; MED19 (Y2H) [PMID 17145710]; SCAF11 (IP) [PMID 16713569]; PCBP2 (IP) [PMID 17183366]; GEMIN2 (IP) [PMID 16713569]; NXF1 [PMID 17036044]; CHD1 (IP) [PMID 16713569]